HECTD1: pathway-derived functional interactions
Reactome functional interaction network. Organism: Homo sapiens.

HECTD1 is acted on by [expression control] TAF1.